C5-branched dibasic acid metabolism in Homo sapiens
Subsystem of Recon3D, a genome-scale metabolic model of Homo sapiens. It holds 8 reactions and 3 genes.

reaction | equation | compartment | EC | gene rule | PMID
ITCOALm: Itaconate  CoA ligase  ADP forming   mitochondrial | ATP + Coenzyme A + Itaconate -> ADP + Itaconyl CoA + Phosphate | mitochondria | 6.2.1.5 | SUCLG1 and SUCLA2 | -
CITMCOAHm: L-Citramalyl-CoA hydro-lyase, mitochondrial | H2O + Itaconyl CoA <-> L-Citramalyl-CoA | mitochondria | 4.2.1.56 | - | -
MGACONm: Methylglutaconase, mitochondrial | L-Citramalyl-CoA <-> H2O + Mesaconyl-CoA | mitochondria | - | - | -
MECOAS1m: Mesaconate--CoA ligase (GDP-forming) | Coenzyme A + GTP + Mesaconate;(E)-2-Methyl-2-butenedioic acid <-> GDP + Mesaconyl-CoA + Phosphate | mitochondria | - | SUCLG1 and SUCLG2 | -
MESCOALm: Mesaconyl-CoA pyruvate-lyase | H2O + Mesaconyl-CoA -> Acetyl-CoA + Pyruvate | mitochondria | - | - | -
CITMCOALm: L-Citramalyl-CoA pyruvate-lyase | L-Citramalyl-CoA -> Acetyl-CoA + Pyruvate | mitochondria | 4.1.3.25 | - | -
ITCOAL1m: Itaconate--CoA ligase (GDP-forming), mitochondrial | Coenzyme A + GTP + Itaconate <-> GDP + Itaconyl CoA + Phosphate | mitochondria | 6.2.1.4 | SUCLG1 and SUCLG2 | -
MECOALm: Mesaconate--CoA ligase (ADP-forming), mitochondrial | ATP + Coenzyme A + Mesaconate;(E)-2-Methyl-2-butenedioic acid -> ADP + Mesaconyl-CoA + Phosphate | mitochondria | - | SUCLG1 and SUCLA2 | -